MNXR135242: reaction in the MetaNetX namespace

Reaction: an oxidized ferredoxin [iron-sulfur] cluster + 4-methylphenol + H2O = ferredoxin + O2 + toluene
Not balanced or not checked.
Compounds:
- an oxidized ferredoxin [iron-sulfur] cluster (MNXM178; metacycM:Oxidized-ferredoxins), Fe2S2*8, charge 2, SMILES [*][*][Fe+3]1([*][*])[S-2][Fe+3]([*][*])([*][*])[S-2]1
- 4-methylphenol (MNXM828; chebi:17847), C7H8O, charge 0, SMILES CC1=CC=C(O)C=C1
- H2O (WATER; mnx:WATER), H2O, charge 0, SMILES [H]O[H]
- ferredoxin (MNXM2674; chebi:5017)
- O2 (MNXM735438; chebi:15379), O2, charge 0, SMILES O=O
- toluene (MNXM889; chebi:17578), C7H8, charge 0, SMILES CC1=CC=CC=C1
EC numbers: 1.14.15.-

The same reaction in each source database:
- ModelSEED rxn06413: H2O + p-Cresol + Oxidizedferredoxin = O2 + Toluol + Ferredoxin
